Pathway: L-isoleucine biosynthesis
Organism: Metallosphaera sedula (strain ATCC 51363 / DSM 5348 / JCM 9185 / NBRC 15509 / TH2)

Class: Amino-acid biosynthesis

Sub-pathway: L-isoleucine from 2-oxobutanoate
Step 2 of 4: Ketol-acid reductoisomerase (NAD(P)(+)), gene ilvC (Msed_1927), UniProt A4YI15, EC 1.1.1.383
  (2R)-2,3-dihydroxy-3-methylbutanoate + NAD(+) = (2S)-2-acetolactate + NADH + H(+) [RHEA:30627] PMID:25172159
  (2R)-2,3-dihydroxy-3-methylbutanoate + NADP(+) = (2S)-2-acetolactate + NADPH + H(+) [RHEA:22068] PMID:25172159
  Cofactors: Mg(2+)
  Evidence for the pathway: by sequence model
Step 3 of 4: Dihydroxy-acid dehydratase, gene ilvD (Msed_0711), UniProt A4YEN4, EC 4.2.1.9
  (2R)-2,3-dihydroxy-3-methylbutanoate => 3-methyl-2-oxobutanoate + H2O [RHEA:24809]
  (2R,3R)-2,3-dihydroxy-3-methylpentanoate => (S)-3-methyl-2-oxopentanoate + H2O [RHEA:27694]
  Cofactors: [2Fe-2S] cluster, Mg(2+)
  Function: Functions in the biosynthesis of branched-chain amino acids. Catalyzes the dehydration of (2R,3R)-2,3-dihydroxy-3-methylpentanoate (2,3-dihydroxy-3-methylvalerate) into 2-oxo-3-methylpentanoate (2-oxo-3-methylvalerate) and of (2R)-2,3-dihydroxy-3-methylbutanoate (2,3-dihydroxyisovalerate) into 2-oxo-3-methylbutanoate (2-oxoisovalerate), the penultimate precursor to L-isoleucine and L-valine, respectively.
  Evidence for the pathway: by sequence model
